dihydrocapsaicin
Rattus norvegicus, Comparative Toxicogenomics Database, MeSH C012906

Dihydrocapsaicin results in increased expression of:
- Cyp2e1 (PMID 22375877)

Effects on cell and tissue processes:
- dihydrocapsaicin affects adaptive thermogenesis, in Hindlimb (PMID 2341230)
- Nitroprusside affects the reaction [dihydrocapsaicin affects adaptive thermogenesis], in Hindlimb (PMID 2341230)
